MNXR114499: (9Z)-hexadec-9-enoyl-CoA:[Wnt]-L-serine O-hexadecenoyltransferase

Reaction: (9Z)-hexadecenoyl-CoA (MNXM1364251) + [Wnt]-L-serine (MNXM164412) = [Wnt]-O-(9Z)-hexadec-9-enoyl-L-serine (MNXM164413) + CoA (MNXM727276)
Mass and charge balanced.
Compounds:
- (9Z)-hexadecenoyl-CoA (MNXM1364251; chebi:61540), C37H60N7O17P3S, charge -4, SMILES CCCCCC/C=C\CCCCCCCC(=O)SCCNC(=O)CCNC(=O)[C@H](O)C(C)(C)COP(=O)([O-])OP(=O)([O-])OC[C@H]1O[C@@H](N2C=NC3=C2N=CN=C3N)[C@H](O)[C@@H]1OP(=O)([O-])[O-]
- [Wnt]-L-serine (MNXM164412; keggC:C21172), C4H6N2O3*2, charge 0, SMILES [*]NC(=O)[C@H](CO)NC([*])=O
- [Wnt]-O-(9Z)-hexadec-9-enoyl-L-serine (MNXM164413; keggC:C21171), C20H34N2O4*2, charge 0, SMILES [*]NC(=O)[C@H](COC(=O)CCCCCCC/C=C\CCCCCC)NC([*])=O
- CoA (MNXM727276; chebi:57287), C21H32N7O16P3S, charge -4, SMILES CC(C)(COP(=O)([O-])OP(=O)([O-])OC[C@H]1O[C@@H](N2C=NC3=C2N=CN=C3N)[C@H](O)[C@@H]1OP(=O)([O-])[O-])[C@@H](O)C(=O)NCCC(=O)NCCS
EC numbers: 2.3.1.250 ([Wnt protein] O-palmitoleoyl transferase)

The same reaction in each source database:
- KEGG R11201 ((9Z)-hexadec-9-enoyl-CoA:[Wnt]-L-serine O-hexadecenoyltransferase): Palmitoleoyl-CoA + [Wnt]-L-serine <=> CoA + [Wnt]-O-(9Z)-hexadec-9-enoyl-L-serine
